Ethylene Oxide
Mus musculus, Comparative Toxicogenomics Database, MeSH D005027

Ethylene Oxide results in increased mutagenesis of gene:
- Hprt1 (PMID 10636004)
- Kras (PMID 24029818)

Ethylene Oxide analog affects the activity of protein:
- Casp3 (PMID 16311010)

Ethylene Oxide results in increased expression of protein:
- Trp53 (PMID 17162533)

Interactions in context:
- [CYP2E1 protein results in increased metabolism of ethylene] which results in increased abundance of Ethylene Oxide (PMID 21785163)
